Trifluoperazine
organism not stated, Comparative Toxicogenomics Database, MeSH D014268

Trifluoperazine results in decreased activity of protein:
- CALM1 (PMID 16249388)

Interactions in context:
- Trifluoperazine inhibits the reaction [Cadmium results in increased cleavage of CASP3 protein] (PMID 21544200)
